20-hydroxy-E4-neuroprostane (Homo sapiens): relations recorded in Recon X
Pathway Commons derived these pairs by rule from the database's reactions. Any PMIDs belong to those reactions, and may not test the pair.

20-hydroxy-E4-neuroprostane is produced from L-ascorbate [PMID 10694406, 12088281].
20-hydroxy-E4-neuroprostane is used to produce L-ascorbate [PMID 10694406, 12088281].
20-hydroxy-E4-neuroprostane reacts with dehydroascorbide(1-) [PMID 10694406, 12088281].